Carbofuran
Xeropicta derbentina, Comparative Toxicogenomics Database, MeSH D002235

Carbofuran results in decreased activity of protein:
- ACHE (PMID 18775593)
